MNXR135957: Phospholipase A1 (phosphatidylglycerol, n-C16:1) (periplasm)

Reaction: 2-Acyl-sn-glycero-3-phosphoglycerol hexadec-9-enoyl (MNXM146499) + hexadecenoate (MNXM900) = Phosphatidylglycerol dihexadec-9-enoyl (MNXM739993) + H2O (WATER)
Not balanced or not checked.
Compounds:
- 2-Acyl-sn-glycero-3-phosphoglycerol hexadec-9-enoyl (MNXM146499; seedM:cpd15347)
- hexadecenoate (MNXM900; seedM:cpd15237)
- Phosphatidylglycerol dihexadec-9-enoyl (MNXM739993; seedM:cpd15539)
- H2O (WATER; mnx:WATER), H2O, charge 0, SMILES [H]O[H]
EC numbers: 3.1.1.32 (phospholipase A1)

The same reaction in each source database:
- ModelSEED rxn09141 (Phospholipase A1 (phosphatidylglycerol, n-C16:1) (periplasm); PLIPA1G161pp; Phospholipase A1 (phosphatidylglycerol, n-C16:1)): H2O + Phosphatidylglycerol dihexadec-9-enoyl = H+ + hexadecenoate + 2-Acyl-sn-glycero-3-phosphoglycerol hexadec-9-enoyl
